Complex: FA core complex (Fanconi anemia core complex)
Species: Homo sapiens
Database: CORUM
Functions: nucleus; DNA damage response; protein ubiquitination
Disease: FA complex is involved in Fanconi anemia (FA) disease.
Purification: anti tag coimmunoprecipitation
Reference: PMID 15502827

Subunits (9):
- FAAP100 (FA core complex associated protein 100): Fanconi anemia core complex-associated protein 100
- FANCA (FA complementation group A): Fanconi anemia group A protein
- FANCB (FA complementation group B): Fanconi anemia group B protein
- FANCC (FA complementation group C): Fanconi anemia group C protein
- FANCE (FA complementation group E): Fanconi anemia group E protein
- FANCF (FA complementation group F): Fanconi anemia group F protein
- FANCG (FA complementation group G): Fanconi anemia group G protein
- FANCL (FA complementation group L): E3 ubiquitin-protein ligase FANCL
- FANCM (FA complementation group M): Fanconi anemia group M protein
